Pathway figure: Sufu prevents sepsis by disrupting the LLPS of TRAF6
Paper: Liquid‒liquid phase separation: a potentially fundamental mechanism of sepsis. Huiyi Chen, et al. Cell Death Discov. 2025;11(NA). PMC12234736, F3
Candidate Homo sapiens genes, from OCR of the figure and alias matching: MYD88, TLR4, IRAK1, IRAK4, SUFU, TRAF6

Caption: Left panel: Physiologically, TRAF6 is dispersed in the cytoplasm and does not mediate inflammation by effectively activating the transcription of NF-κB signalling. Right panel: Upon the activation of LPS signalling, TRAF6 condenses through the mechanism of LLPS, a previously undefined phenomenon. In addition, Sufu, an important member of the Hh signalling pathway, negatively regulates TLR-related inflammatory damage by disrupting the LLPS and droplet formation of TRAF6 upon LPS signalling. TRAF6 autoubiquitination and oligomerization are required for TRAF6 LLPS
